# Golgi integral membrane protein 4
KEGG ortholog K23540
Symbol: GOLIM4

## Functional classification
  KEGG Orthology (KO) > Brite Hierarchies > Protein families: genetic information processing > Membrane trafficking
  Membrane trafficking > Endosome - Golgi transport > Others > Others

## Genes in model organisms
  Homo sapiens (human): GOLIM4
  Mus musculus (house mouse): Golim4
  Rattus norvegicus (rat): Golim4
  Danio rerio (zebrafish): golim4a, golim4b

## References
  Linstedt AD et al. Sequence and overexpression of GPP130/GIMPc: evidence for saturable pH-sensitive targeting of a type II early Golgi membrane protein. Mol Biol Cell 8:1073-87 (1997) PMID:9201717
